# Prostaglandin J2
Organism: Mus musculus

Receptors in cell-cell communication lists:
- Ptgdr (Prostaglandin D2 receptor): listed by MEBOCOST; metabolite receptor
- Ptgdr2 (Prostaglandin D2 receptor 2): listed by MEBOCOST; metabolite receptor